MNXR183564: reaction in the MetaNetX namespace

Reaction: aldehydo-D-glucuronate + D-xylose + L-arabinofuranose = Glucuronoarabinoxylans
Not balanced or not checked.
Compounds:
- aldehydo-D-glucuronate (MNXM147428; chebi:142686), C6H9O7, charge -1, SMILES O=C[C@H](O)[C@@H](O)[C@H](O)[C@H](O)C(=O)[O-]
- D-xylose (MNXM169454; chebi:53455), C5H10O5, charge 0, SMILES OC1OC[C@@H](O)[C@H](O)[C@H]1O
- L-arabinofuranose (MNXM730692; chebi:6178), C5H10O5, charge 0, SMILES OC[C@@H]1OC(O)[C@H](O)[C@H]1O
- Glucuronoarabinoxylans (MNXM731905; seedM:cpd27173), C36H55O31*2, charge -1, SMILES [*]O[C@@H]1OC[C@@H](O[C@@H]2OC[C@@H](O[C@@H]3OC[C@@H](O[C@@H]4OC[C@@H](O[*])[C@H](O[C@@H]5O[C@@H](CO)[C@H](O)[C@H]5O)[C@H]4O)[C@H](O)[C@H]3O[C@H]3O[C@H](C(=O)[O-])[C@@H](O)[C@H](O)[C@H]3O)[C@H](O)[C@H]2O)[C@H](O[C@@H]2O[C@@H](CO)[C@H](O)[C@H]2O)[C@H]1O

The same reaction in each source database:
- ModelSEED rxn40601: Glucuronoarabinoxylans = Xylose + L-Arabinofuranose + GLUCURONATE
